Organism: Mus musculus

Receptors in cell-cell communication lists:
1. Egfr (Epidermal growth factor receptor): listed by ConnectomeDB2025, LIANA mouse consensus; inferred from the human pair; PMID 25353163
2. Pdgfrb (Platelet-derived growth factor receptor beta): listed by ConnectomeDB2025; inferred from the human pair; PMID 30015847

Ligand: Lrig2
Protein name: Leucine-rich repeats and immunoglobulin-like domains protein 2